poly(beta-d-mannuronate) lyase precursor AlgL Alginate lyase (AlgL) (algL, PA3547)

Organism: Pseudomonas aeruginosa PAO1
Location: Periplasmic
General function: alginic acid biosynthetic process, alginic acid catabolic process, response to stimulus
Specific function: L-threonine ammonia-lyase activity, lyase activity

Reactions:
acetylated alginate[in] => acetylated alginate[out]
alginate + n an acetylated acetyl acceptor donor => acetylated alginate + n a non-acetylated acetyl acceptor donor
mannuronan[in] => mannuronan[out]
mannuronan => alginate
ALGINATE => Oligosaccharide-With-4-deoxy-D-gluc

Gene Ontology:
Component: periplasmic space
Function: L-threonine ammonia-lyase activity; lyase activity
Process: alginic acid biosynthetic process; alginic acid catabolic process; response to stimulus